L-tryptophan degradation via kynurenine pathway in Burkholderia mallei (strain ATCC 23344)

Class: Amino-acid degradation

Sub-pathway: L-kynurenine from L-tryptophan
Step 1 of 2: Tryptophan 2,3-dioxygenase, gene kynA (BMA0351), UniProt Q62M99, EC 1.13.11.11
  L-tryptophan + O2 = N-formyl-L-kynurenine [RHEA:24536]
  Cofactors: heme
  Evidence for the pathway: by sequence model
Step 2 of 2: Kynurenine formamidase, gene kynB (BMA0353), UniProt Q62M97, EC 3.5.1.9
  N-formyl-L-kynurenine + H2O = L-kynurenine + formate + H(+) [RHEA:13009]
  Cofactors: Zn(2+)
  Evidence for the pathway: by sequence model
